# mmu-miR-743b-5p

Organism: Mus musculus
Source: miRTarBase
Content: experimentally tested microRNA to target interactions; genes are those of the organism named

Weak evidence from HITS-CLIP, PMID 19536157 (1):
- Igsf9 (immunoglobulin superfamily, member 9)

Weak evidence from HITS-CLIP, PMID 21258322 (5):
- Ighmbp2 (immunoglobulin mu DNA binding protein 2)
- Mylk4 (myosin light chain kinase family, member 4)
- Sgo2a (shugoshin 2A)
- Sp110 (Sp110 nuclear body protein)
- Xpo7 (exportin 7)

Weak evidence from HITS-CLIP, PMID 23142080 (2):
Fign, Rnf157

Weak evidence from HITS-CLIP, PMID 25083871 (3):
- Maf (MAF bZIP transcription factor)
- Saal1 (serum amyloid A-like 1)
- Baiap2 (brain-specific angiogenesis inhibitor 1-associated protein 2)
